A KEGG ortholog group

[Pathways]
  Viral replication (map03240)

[Functional classification]
  KEGG Orthology (KO) > Brite Hierarchies > Viral protein families > Viral proteins
  Enzymes > 2. Transferases > 2.7  Transferring phosphorus-containing groups > 2.7.7  Nucleotidyltransferases > 2.7.7.48  RNA-directed RNA polymerase
  Viral proteins > dsRNA viruses > Coltivirus

Name of this ortholog: Coltivirus RNA-directed RNA polymerase
KEGG ortholog K25311
Symbol: VP1
EC: 2.7.7.48

[Cross-references]
  GO: 0003968

[References]
  Attoui H et al. Sequence determination and analysis of the full-length genome of colorado tick fever virus, the type species of genus Coltivirus (Family Reoviridae). Biochem Biophys Res Commun 273:1121-5 (2000) PMID:10891382
